Heme O biosynthesis in Prochlorococcus marinus (strain MIT 9515)

Class: Porphyrin-containing compound metabolism

Sub-pathway: heme O from protoheme
Step 1 of 1: Protoheme IX farnesyltransferase, gene ctaB (P9515_05101), UniProt A2BVA8, EC 2.5.1.141
  heme b + (2E,6E)-farnesyl diphosphate + H2O = Fe(II)-heme o + diphosphate [RHEA:28070]
  Location: Cell inner membrane; Multi-pass membrane protein
  Function: Converts heme B (protoheme IX) to heme O by substitution of the vinyl group on carbon 2 of heme B porphyrin ring with a hydroxyethyl farnesyl side group.
  Evidence for the pathway: by sequence model
